One subsystem of González-Domenech2012_MetabolicNetwork_iCG238 (BioModels MODEL1110130000), a genome-scale metabolic model of Blattabacterium cuenoti: 6 reactions and 3 genes.

reaction | equation | compartment | EC | gene rule | PMID
adenosylhomocysteinase | S-Adenosyl-L-homocysteine_C14H20N6O5S + H2O_H2O ⇌ Adenosine_C10H13N5O4 + L-Homocysteine_C4H9NO2S | cytosol | 3.3.1.1 | - | -
methionine synthase | 5-Methyltetrahydrofolate + L-Homocysteine_C4H9NO2S ⇌ L-Methionine_C5H11NO2S + 5,6,7,8-Tetrahydrofolate | cytosol | 2.1.1.14 | BLBBGE_114 | -
methionine adenosyltransferase | ATP_C10H12N5O13P3 + H2O_H2O + L-Methionine_C5H11NO2S → S-Adenosyl-L-methionine_C15H23N6O5S + Phosphate_HO4P + Diphosphate_HO7P2 | cytosol | 2.5.1.6 | BLBBGE_345 | -
homoserine O-succinyltransferase | L-Homoserine_C4H9NO3 + Succinyl-CoA_C25H35N7O19P3S → Coenzyme A_C21H32N7O16P3S + O-Succinyl-L-homoserine_C8H12NO6 | cytosol | 2.3.1.46 | - | -
O-succinylhomoserine lyase (L-cysteine) | L-Cysteine_C3H7NO2S + O-Succinyl-L-homoserine_C8H12NO6 → L-Cystathionine_C7H14N2O4S + H+_H + Succinate_C4H4O4 | cytosol | 4.2.99.9 | BLBBGE_568 | -
cystathionine b-lyase | L-Cystathionine_C7H14N2O4S + H2O_H2O → L-Homocysteine_C4H9NO2S + Ammonium_H4N + Pyruvate_C3H3O3 | cytosol | 4.4.1.8 | BLBBGE_568 | -

Genes: BLBBGE_568, BLBBGE_345, BLBBGE_114

Subsystem: Methionine Metabolism